Relations of Homo sapiens LINC01620 in Comparative Toxicogenomics Database, through Pathway Commons

LINC01620 is affected by Resveratrol [PMID 23557933]; cadmium atom [PMID 24376830].